Complex: STAT3/STAT5B complex
Organism: Homo sapiens
Complex Portal accession: CPX-6044
Assembly: Heterodimer

Signal transducer and transcription activator that mediates cellular responses to interleukins and other growth factors. It mediates the response to CSF1 (P09603).

Properties: Tyrosine phosphorylation enhances phosphor-Tyr:SH2 domain interactions and DNA-binding affinity.

Gene Ontology: DNA-binding transcription factor activity (GO:0003700); RNA polymerase II transcription regulator complex (GO:0090575); receptor signaling pathway via JAK-STAT (GO:0007259); RNA polymerase II transcription regulatory region sequence-specific DNA binding (GO:0000977); positive regulation of transcription by RNA polymerase II (GO:0045944)

Components:
STAT3 (Signal transducer and activator of transcription 3, UniProt P40763), 1 copy
STAT5B (Signal transducer and activator of transcription 5B, UniProt P51692), 1 copy

Evidence: biological system reconstruction evidence based on inference from background scientific knowledge used in manual assertion (ECO:0005547)
References: PMID 24058793